EC 1.5.1.20: methylenetetrahydrofolate reductase [NAD(P)H] (BRENDA) (part 3 of 6)

Pejchal, R.; Sargeant, R.; Ludwig, M.L. Structures of NADH and CH3-H4folate complexes of Escherichia coli methylenetetrahydrofolate reductase reveal a spartan strategy for a ping-pong reaction (2005), Biochemistry, 44, 11447-11457.
Organisms: Escherichia coli
Reaction and mechanism: 5-methyltetrahydrofolate + NAD(P)+ = 5,10-methylenetetrahydrofolate + NAD(P)H + H+ (NADH adopts a hairpin conformation and is sandwiched between a conserved phenylalanine, F223, and the isoalloxazine ring of FAD, resulting in a complex competent for hydride transfer. The binding sites of the two substrates overlap. Pinog-pong reaction is facilitated by motions of loops L2, L3, L4)
Variants: E28Q (crystallization data)
Crystal structure: His-tagged wild-type and mutant E28Q

Pejchal, R.; Campbell, E.; Guenther, B.D.; Lennon, B.W.; Matthews, R.G.; Ludwig, M.L. Structural perturbations in the Ala --> Val polymorphism of methylenetetrahydrofolate reductase: how binding of folates may protect against inactivation (2006), Biochemistry, 45, 4808-4818.
Organisms: Escherichia coli
Inhibitors (-): LY309887 (i.e. 6R-2,5-thienyl-5,10-dideazatetrahydrofolate monoglutamate)
Variants: A177V (crystallization data)
Crystal structure: mutant A177V, free and in complex with 5,10-dideazafolate analogue LY309887

Vickers, T.J.; Orsomando, G.; de la Garza, R.D.; Scott, D.A.; Kang, S.O.; Hanson, A.D.; Beverley, S.M. Biochemical and genetic analysis of methylenetetrahydrofolate reductase in Leishmania metabolism and virulence (2006), J. Biol. Chem., 281, 38150-38158.
Organisms: Leishmania major
Protein: expression in Saccharomyces cerevisiae
Substrates and products: 5-methyltetrahydrofolate + NAD+ -> 5,10-methylenetetrahydrofolate + NADH; 5-methyltetrahydrofolate + NADP+ -> 5,10-methylenetetrahydrofolate + NADPH; 5-methyltetrahydrofolate + oxidized menadione -> 5,10-methylenetetrahydrofolate + reduced menadione
Cofactors: NADH (dual-cofactor specificity with NADH and NADPH under physiological conditions); NADPH (dual-cofactor specificity with NADH and NADPH under physiological conditions)
Inhibitors (-): not inhibitory: S-adenosyl-L-methionine, no substrate inhibition up to 0.25 mM
kcat: 52 s-1 for NADH (phosphate buffer); 74 s-1 for NADPH (phosphate buffer); 87 s-1 for NADH (Tris buffer); 140 s-1 for NADPH (Tris buffer)
Post-translational modification: protein sequence shows no obvious intracellular targeting sequences
Variants: enzyme null mutants lack 5-methyltetrahydrofolate and cannot utilize exogenous homocysteine for growth. In mouse model of infection, null mutants show good infectivity and virulence
Subunits: x * 34800, calculated
Molecular weight: 34800 Da (x * 34800, calculated)

Yamada, K.; Strahler, J.R.; Andrews, P.C.; Matthews, R.G. Regulation of human methylenetetrahydrofolate reductase by phosphorylation (2005), Proc. Natl. Acad. Sci. USA, 102, 10454-10459.
Organisms: Homo sapiens
Protein: recombinant enzyme, expression in Escherichia coli, Baculovirus system, or HEK293 cells
Inhibitors (-): S-adenosyl-L-methionine (allosteric inhibition and control of phosphorylation)
Post-translational modification: phosphoprotein (treatment by alkaline phosphatase removes seven phosphoryl groups from enzyme. Treated enzyme is more active than native enzyme and less sensitive to inhibition by S-adenosylmethionie)
Variants: T34A (complete blocking of phosphorylation of enzyme. Mutant enzyme is more active than wild-type and less sensitive to inhibition by S-adenosylmethionie)

Greco, M.; Chiriaco, F.; Del Boccio, P.; Tagliaferro, L.; Acierno, R.; Menegazzi, P.; Pinca, E.; Pignatelli, F.; Storelli, C.; Federici, G.; Urbani, A.; Maffia, M. A proteomic approach for the characterization of C677T mutation of the human gene methylenetetrahydrofolate reductase (2006), Proteomics, 6, 5350-5361.
Organisms: Homo sapiens
Variants: A222V (common polymorphism of enzyme leading to thermolability of protein and mild elevation of plasma homocysteine thrombotic levels)
Application: medicine (association of A222V genotype with the Gc2 polymorphism of the vitamin D-binding protein. A222V mutant individuals additionally show a quantitative reduction of apolipoprotein A-I)

Lin, J.J.; Yueh, K.C.; Liu, C.S.; Liu, J.T.; Lin, S.Z. 5,10-methylenetetrahydrofolate reductase C677T gene polymorphism can influence age at onset of Parkinsons disease (2007), Acta Neurol. Taiwan, 16, 150-157.
Organisms: Homo sapiens
Source tissue: blood
Variants: the C677T gene polymorphism is not associated with the risk to develop dyskinesia, motor fluctuation, and psychosis induced by levodopa in Parkinson's disease patients
Names used: 5,10-methylenetetrahydrofolate reductase; MTHFR

Elkins, J.S.; Johnston, S.C.; Ziv, E.; Kado, D.; Cauley, J.A.; Yaffe, K. Methylenetetrahydrofolate reductase C677T polymorphism and cognitive function in older women (2007), Am. J. Epidemiol., 166, 672-678.
Organisms: Homo sapiens
Source tissue: blood
Variants: the C677T gene polymorphism causes a valine-to-alanine substitution which produces a thermolabile variant of the enzyme and is associated with higher levels of plasma total homocysteine and congitive test performance in older women
Names used: methylenetetrahydrofolate reductase; MTHFR

Boccia, S.; Hung, R.; Ricciardi, G.; Gianfagna, F.; Ebert, M.P.; Fang, J.Y.; Gao, C.M.; Goetze, T.; Graziano, F.; Lacasana-Navarro, M.; Lin, D.; Lopez-Carrillo, L.; Qiao, Y.L.; Shen, H.; Stolzenberg-Solomon, R.; Takezaki, T.; Weng, Y.R.; Zhang, F.F.; van Duijn, C.M.; Boffetta, P.; Taioli, E. Meta- and pooled analyses of the methylenetetrahydrofolate reductase C677T and A1298C polymorphisms and gastric cancer risk: a huge-GSEC review (2008), Am. J. Epidemiol., 167, 505-516.
Organisms: Homo sapiens
Substrates and products: 5,10-methylenetetrahydrofolate + acceptor => 5-methyltetrahydrofolate + reduced acceptor
Variants: gastric cancer risk is associated with C677T bit not A1298C gene polymorphism
Names used: methylenetetrahydrofolate reductase; MTHFR

Hustad, S.; Midttun, O.; Schneede, J.; Vollset, S.E.; Grotmol, T.; Ueland, P.M. The methylenetetrahydrofolate reductase 677C>T polymorphism as a modulator of a B vitamin network with major effects on homocysteine metabolism (2007), Am. J. Hum. Genet., 80, 846-855.
Organisms: Homo sapiens
Source tissue: blood
Variants: the C677T gene polymorphism is a modulator of a B vitamin network with major effects on homocysteine metabolism und related to the plasma total homocysteine level
Names used: 5,10-methylenetetrahydrofolate reductase; MTHFR

Martinez-Frias, M.L. The biochemical structure and function of methylenetetrahydrofolate reductase provide the rationale to interpret the epidemiological results on the risk for infants with Down syndrome (2008), Am. J. Med. Genet. A, 146A, 1477-1482.
Organisms: Homo sapiens
Substrates and products: 5,10-methylenetetrahydrofolate + acceptor -> 5-methyltetrahydrofolate + reduced acceptor
Cofactors: FAD
Variants: C677T and A1298C MTHFR polymorphic variants are associated with the risk of Down syndrome in infants
Names used: methylenetetrahydrofolate reductase; MTHFR

Muntjewerff, J.W.; Hoogendoorn, M.L.; Aukes, M.F.; Kahn, R.S.; Sinke, R.J.; Blom, H.J.; den Heijer, M. No evidence for a preferential transmission of the methylenetetrahydrofolate reductase 677T allele in families with schizophrenia offspring (2007), Am. J. Med. Genet. B Neuropsychiatr. Genet., 144B, 891-894.
Organisms: Homo sapiens
Source tissue: blood
Variants: no evidence for transmission of the MTHFR 677T allele of gene polymorphism C677T associated with schizophrenia risk
Names used: methylenetetrahydrofolate reductase; MTHFR

Gaysina, D.; Cohen, S.; Craddock, N.; Farmer, A.; Hoda, F.; Korszun, A.; Owen, M.J.; Craig, I.W.; McGuffin, P. No association with the 5,10-methylenetetrahydrofolate reductase gene and major depressive disorder: Results of the depression case control (DeCC) study and a meta-analysis (2007), Am. J. Med. Genet. B Neuropsychiatr. Genet., 147B, 699-706.
Organisms: Homo sapiens
Variants: no association with the 5,10-methylenetetrahydrofolate reductase gene polymorphism C677T and major depressive disorder, gene polymorphism C677T results in the production of a mildly dysfunctional thermolabile enzyme and is associated with a significant elevation in the circulating concentrations of homocysteine and a decrease in serum folate concentrations
Names used: 5,10-methylenetetrahydrofolate reductase; MTHFR

Joensson, E.G.; Larsson, K.; Vares, M.; Hansen, T.; Wang, A.G.; Djurovic, S.; Ronningen, K.S.; Andreassen, O.A.; Agartz, I.; Werge, T.; Terenius, L.; Hall, H. Two methylenetetrahydrofolate reductase gene (MTHFR) polymorphisms, schizophrenia and bipolar disorder: An association study (2007), Am. J. Med. Genet. B Neuropsychiatr. Genet., 147B, 976-982.
Organisms: Homo sapiens
Variants: no associations between the putative functional MTHFR gene polymorphisms, C677T and A1298C, and schizophrenia or bipolar disorder
Names used: methylenetetrahydrofolate reductase; MTHFR

Ananth, C.V.; Peltier, M.R.; De Marco, C.; Elsasser, D.A.; Getahun, D.; Rozen, R.; Smulian, J.C.; Smulian, J.C. Associations between 2 polymorphisms in the methylenetetrahydrofolate reductase gene and placental abruption (2007), Am. J. Obstet. Gynecol., 197, 385e1-385e7.
Organisms: Homo sapiens
Source tissue: blood
Variants: neither the homozygote mutant form nor the heterozygote form of the gene polymorphisms C677T and A1298C is associated with placental abruption
Names used: methylenetetrahydrofolate reductase; MTHFR

Nagele, P.; Zeugswetter, B.; Wiener, C.; Burger, H.; Huepfl, M.; Mittlboeck, M.; Foedinger, M. Influence of methylenetetrahydrofolate reductase gene polymorphisms on homocysteine concentrations after nitrous oxide anesthesia (2008), Anesthesiology, 109, 36-43.
Organisms: Homo sapiens
Source tissue: blood
Variants: homo- and heterozygous MTHFR gene polymorphisms C677T and A1298C cause elevated plasma homocysteine concentrations after nitric oxide anesthesia
Names used: methylenetetrahydrofolate reductase; MTHFR

Siraj, A.K.; Ibrahim, M.; Al-Rasheed, M.; Bu, R.; Bavi, P.; Jehan, Z.; Abubaker, J.; Murad, W.; Al-Dayel, F.; Ezzat, A.; El-Solh, H.; Uddin, S.; Al-Kuraya, K. Genetic polymorphisms of methylenetetrahydrofolate reductase and promoter methylation of MGMT and FHIT genes in diffuse large B cell lymphoma risk in Middle East (2007), Ann. Hematol., 86, 887-895.
Organisms: Homo sapiens
Source tissue: lymph node
Variants: C677T and A1298C gene polymorphisms are associated with reduced enzyme activity, thereby making MTHFR polymorphisms a potential candidate as a cancer-predisposing factor, they may be associated with the individual susceptibility to develop diffuse large B cell lymphoma
Names used: methylenetetrahydrofolate reductase; MTHFR

Eroglu, A.; Egin, Y.; Cam, R.; Akar, N. The 19-bp deletion of dihydrofolate reductase (DHFR), methylenetetrahydrofolate reductase (MTHFR) C677T, Factor V Leiden, prothrombin G20210A polymorphisms in cancer patients with and without thrombosis (2008), Ann. Hematol., 88, 73-76.
Organisms: Homo sapiens
Source tissue: blood
Variants: the common MTHFR C677T gene polymorphism causing an Ala to Val protein change is associated with reduced enzyme activity thereby increasing plasma homocysteine level, C667Tis no contributing factor to thrombosis during cancer treatment
Names used: methylenetetrahydrofolate reductase; MTHFR

Pare, L.; Altes, A.; Ramon y Cajal, T.; Del Rio, E.; Alonso, C.; Sedano, L.; Barnadas, A.; Baiget, M. Influence of thymidylate synthase and methylenetetrahydrofolate reductase gene polymorphisms on the disease-free survival of breast cancer patients receiving adjuvant 5-fluorouracil/methotrexate-based therapy (2007), Anticancer Drugs, 18, 821-825.
Organisms: Homo sapiens
Source tissue: blood
Variants: genotyping the MTHFR C677T and A1298T gene polymorphism play no role in the prediction of the disease-free survival of patients undergoing adjuvant 5-fluorouracil/methotrexate based chemotherapy against breast cancer
Names used: methylenetetrahydrofolate reductase; MTHFR

Ko, K.H.; Kim, N.K.; Yim, D.J.; Hong, S.P.; Park, P.W.; Rim, K.S.; Kim, S.; Hwang, S.G. Polymorphisms of 5,10-methylenetetrahydrofolate reductase (MTHFR C677T) and thymidylate synthase enhancer region (TSER) as a risk factor of cholangiocarcinoma in a Korean population (2007), Anticancer Res., 26, 4229-4233.
Organisms: Homo sapiens
Source tissue: blood
Variants: the MTHFR C677T gene polymorphism in combination with the thymidylate synthase enhancer region 2R(+) genotype is a risk factor of cholangiocarcinoma in a Korean population
Names used: 5,10-methylenetetrahydrofolate reductase; MTHFR

Oh, D.; Kim, N.K.; Jang, M.J.; Kim, H.C.; Lee, J.H.; Lee, J.A.; Ahn, M.J.; Kim, C.S.; Kim, H.S.; Park, S.; Chio, H.S.; Min, Y.H.; Min, Y.H. Association of the 5,10-methylenetetrahydrofolate reductase (MTHFR C677T and A1298C) polymorphisms in Korean patients with adult acute lymphoblastic leukemia (2007), Anticancer Res., 27, 3419-3424.
Organisms: Homo sapiens
Source tissue: leukocyte
Variants: the MTHFR C677T and A1298C gene polymorphisms are no signifikant risk factors in adult acute lympohoblastic leukemia in the Korean population
Names used: 5,10-methylenetetrahydrofolate reductase; MTHFR

Shekari, M.; Sobti, R.C.; Kordi Tamandani, D.M.; Suri, V. Impact of methylenetetrahydrofolate reductase (MTHFR) codon (677) and methionine synthase (MS) codon (2756) on risk of cervical carcinogenesis in North Indian population (2008), Arch. Gynecol. Obstet., 278, 517-524.
Organisms: Homo sapiens
Source tissue: blood
Variants: the MTHFR C677T variant CT and CT + TT genotypes decrease cervix cancer risk in North Indian women
Names used: methylenetetrahydrofolate reductase; MTHFR

Rallidis, L.S.; Gialeraki, A.; Komporozos, C.; Vavoulis, P.; Pavlakis, G.; Travlou, A.; Lekakis, I.; Kremastinos, D.T. Role of methylenetetrahydrofolate reductase 677C->T polymorphism in the development of premature myocardial infarction (2008), Atherosclerosis, 200, 115-120.
Organisms: Homo sapiens
Source tissue: blood; serum
Variants: homozygocity for the C677T gene mutation of MTHFR is independently associated with the development of premature with premature myocardial infarction and normal coronary arteries; increased MTHFR 677T allele load confers risk for negative symptoms in schizophrenia, while reducing severity of positive symptoms, the biochemical interaction of low serum folate with 677T-variant MTHFR may induce downstream effects salient to the expression of negative symptoms
Names used: 5,10-methylenetetrahydrofolate reductase; methylenetetrahydrofolate reductase; MTHFR

Boccia, S.; Gianfagna, F.; Persiani, R.; La Greca, A.; Arzani, D.; Rausei, S.; Dugo, D.; Magistrelli, P.; Villari, P.; Van Duijn, C.M.; Ricciardi, G. Methylenetetrahydrofolate reductase C677T and A1298C polymorphisms and susceptibility to gastric adenocarcinoma in an Italian population (2007), Biomarkers, 12, 635-644.
Organisms: Homo sapiens
Source tissue: blood
Variants: MTHFR gene polymorphism C677T modulates an individual's susceptibility to gastric cancer while no association is obeserved for the effect of the MTHFR gene polymorphism A1298C
Names used: methylenetetrahydrofolate reductase; MTHFR

Ruiz, J.R.; Hurtig-Wennloef, A.; Ortega, F.B.; Patterson, E.; Nilsson, T.K.; Castillo, M.J.; Sjoestroem, M. Homocysteine levels in children and adolescents are associated with the methylenetetrahydrofolate reductase 677C>T genotype, but not with physical activity, fitness or fatness: the European Youth Heart Study (2007), Br. J. Nutr., 97, 255-262.
Organisms: Homo sapiens
Source tissue: blood
Variants: homocysteine levels in children and adolescents are associated with the MTHFR polymorphism C677T genotype
Names used: methylenetetrahydrofolate reductase; MTHFR

Sharp, L.; Little, J.; Brockton, N.T.; Cotton, S.C.; Masson, L.F.; Haites, N.E.; Cassidy, J. Polymorphisms in the methylenetetrahydrofolate reductase (MTHFR) gene, intakes of folate and related B vitamins and colorectal cancer: a case-control study in a population with relatively low folate intake (2008), Br. J. Nutr., 99, 379-389.
Organisms: Homo sapiens
Substrates and products: 5,10-methylenetetrahydrofolate + reduced acceptor -> 5-methyltetrahydrofolate + oxidized acceptor
Source tissue: buccal mucosa
Variants: MTHFR polymorphisms C677T and A1298T are associated with colorectal cancer
Names used: 5,10-methylenetetrahydrofolate reductase; MTHFR

Jakubowska, A.; Gronwald, J.; Menkiszak, J.; Gorski, B.; Huzarski, T.; Byrski, T.; Edler, L.; Lubinski, J.; Scott, R.J.; Hamann, U. Methylenetetrahydrofolate reductase polymorphisms modify BRCA1-associated breast and ovarian cancer risks (2007), Breast Cancer Res. Treat., 104, 299-308.
Organisms: Homo sapiens
Substrates and products: 5,10-methylenetetrahydrofolate + reduced acceptor -> 5-methyltetrahydrofolate + oxidized acceptor
Source tissue: leukocyte
Variants: A222V (the mutation corresponding to gene polymorphism C677T is associated with an increased risk of breast and ovarian cancer); E429A (the mutation corresponding to gene polymorphism A1298T is associated with an increased risk of breast cancer)
Names used: 5,10-methylenetetrahydrofolate reductase; MTHFR

Macis, D.; Maisonneuve, P.; Johansson, H.; Bonanni, B.; Botteri, E.; Iodice, S.; Santillo, B.; Penco, S.; Gucciardo, G.; DAiuto, G.; Rosselli Del Turco, M.; Amadori, M.; Costa, A.; Decensi, A. Methylenetetrahydrofolate reductase (MTHFR) and breast cancer risk: a nested-case-control study and a pooled meta-analysis (2007), Breast Cancer Res. Treat., 106, 263-271.
Organisms: Homo sapiens
Source tissue: blood
Variants: positive association between the MTHFR variant homozygous allele 677TT and breast cancer risk
Names used: methylenetetrahydrofolate reductase; MTHFR

Langsenlehner, T.; Renner, W.; Yazdani-Biuki, B.; Langsenlehner, U. Methylenetetrahydrofolate reductase (MTHFR) and breast cancer risk: a nested-case-control study and a pooled meta-analysis (2008), Breast Cancer Res. Treat., 107, 459-460.
Organisms: Homo sapiens
Variants: there is a trend for a higher MTHFR 677T allele frequency in breast cancer cases than in controls
Names used: 5,10-methylenetetrahydrofolate reductase; MTHFR

Pande, M.; Chen, J.; Amos, C.I.; Lynch, P.M.; Broaddus, R.; Frazier, M.L. Influence of methylenetetrahydrofolate reductase gene polymorphisms C677T and A1298C on age-associated risk for colorectal cancer in a caucasian lynch syndrome population (2007), Cancer Epidemiol. Biomarkers Prev., 16, 1753-1759.
Organisms: Homo sapiens
Substrates and products: 5,10-methylenetetrahydrofolate + reduced acceptor => 5-methyltetrahydrofolate + oxidized acceptor
Source tissue: blood
Variants: the C677T polymorphism modifies the age at onset of colorectal cancer in Caucasian Lynch syndrome subjects with the 677T allele having a protective effect, while there is no association between the MTHFR A1298C polymorphism and age at onset of colorectal cancer
Names used: methylenetetrahydrofolate reductase; MTHFR

Hekim, N.; Ergen, A.; Yaylim, I.; Yilmaz, H.; Zeybek, U.; Ozturk, O.; Isbir, T. No association between methylenetetrahydrofolate reductase C677T polymorphism and breast cancer (2007), Cell Biochem. Funct., 25, 115-117.
Organisms: Homo sapiens
Substrates and products: 5,10-methylenetetrahydrofolate + reduced acceptor -> 5-methyltetrahydrofolate + oxidized acceptor
Source tissue: leukocyte
Variants: no association between MTHFR C677T gene polymorphism and breast cancer in the Turkish popullation
Names used: methylenetetrahydrofolate reductase; MTHFR

Sazci, A.; Ergul, E.; Aygun, C.; Akpinar, G.; Senturk, O.; Hulagu, S. Methylenetetrahydrofolate reductase gene polymorphisms in patients with nonalcoholic steatohepatitis (NASH) (2008), Cell Biochem. Funct., 26, 291-296.
Organisms: Homo sapiens
Source tissue: blood
Variants: MTHFR C677T and A1298C gene polymorphisms result in hyperhomocysteinemia which causes abnormal hepatic steatosis
Names used: methylenetetrahydrofolate reductase; MTHFR

Sun, D.F.; Weng, Y.R.; Chen, Y.X.; Lu, R.; Wang, X.; Fang, J.Y. Knock-down of methylenetetrahydrofolate reductase reduces gastric cancer cell survival: An in vitro study (2008), Cell Biol. Int., 32, 879-887.
Organisms: Homo sapiens
Substrates and products: 5,10-methylenetetrahydrofolate + reduced acceptor -> 5-methyltetrahydrofolate + oxidized acceptor
Inhibitors (-): inhibiting MTHFR with either antisense or siRNA decreases the viability of methionine-dependent transformed gastric cancer cells
Source tissue: MKN-45 cell
Application: medicine (MTHFR inhibition may be a novel anticancer approach)
Names used: methylenetetrahydrofolate reductase; MTHFR

Doelek, B.; Eraslan, S.; Ero?lu, S.; Kesim, B.E.; Ulutin, T.; Yalciner, A.; Laleli, Y.R.; Goezuekirmizi, N. Molecular analysis of factor V Leiden, factor V Hong Kong, factor II G20210A, methylenetetrahydrofolate reductase C677T, and A1298C mutations related to Turkish thrombosis patients (2007), Clin. Appl. Thromb. Hemost., 13, 435-438.
Organisms: Homo sapiens
Substrates and products: 5,10-methylenetetrahydrofolate + reduced acceptor -> 5-methyltetrahydrofolate + oxidized acceptor
Source tissue: blood
Variants: genotypes MTHFR C677T and A1298C do not appear to be important risk factors for thromboembolic disorders
Names used: methylenetetrahydrofolate reductase; MTHFR

Reljic, A.; Simundic, A.M.; Topic, E.; Nikolac, N.; Justinic, D.; Stefanovic, M. The methylenetetrahydrofolate reductase (MTHFR) C677T polymorphism and cancer risk: the Croatian case-control study (2007), Clin. Biochem., 40, 981-985.
Organisms: Homo sapiens
Substrates and products: 5,10-methylenetetrahydrofolate + reduced acceptor -> 5-methyltetrahydrofolate + oxidized acceptor
Source tissue: blood
Variants: the C677T gene polymorphism decreases enzyme activity and does not significantly contribute to the inherited genetic susceptibility to breast and prostate cancer, while there is some evidence for possible genetic contribution of this polymorphism to the development of head and neck carcinoma
Names used: methylenetetrahydrofolate reductase; MTHFR

Sharma, R.; Hoskins, J.M.; Rivory, L.P.; Zucknick, M.; London, R.; Liddle, C.; Clarke, S.J. Thymidylate synthase and methylenetetrahydrofolate reductase gene polymorphisms and toxicity to capecitabine in advanced colorectal cancer patients (2008), Clin. Cancer Res., 14, 817-825.
Organisms: Homo sapiens
Substrates and products: 5,10-methylenetetrahydrofolate + reduced acceptor -> 5-methyltetrahydrofolate + oxidized acceptor
Source tissue: blood
Variants: A222V (mutant with reduced enzymatic activity, predicts serum folate and plasma homocysteine levels and is useful for predicting toxicity from capecitabine in patients with advanced colorectal cancer); E429A (mutant with reduced enzymatic activity, predicts serum folate and plasma homocysteine levels and is useful for predicting toxicity from capecitabine in patients with advanced colorectal cancer)
Names used: methylenetetrahydrofolate reductase; MTHFR

Zee, R.Y.; Mora, S.; Cheng, S.; Erlich, H.A.; Lindpaintner, K.; Rifai, N.; Buring, J.E.; Ridker, P.M. Homocysteine, 5,10-methylenetetrahydrofolate reductase 677C>T polymorphism, nutrient intake, and incident cardiovascular disease in 24,968 initially healthy women (2007), Clin. Chem., 53, 845-851.
Organisms: Homo sapiens
Source tissue: blood
Variants: the association of homocysteine with cardiovascular disease is not modified by MTHFR C677T gene polymorphism
Names used: methylenetetrahydrofolate reductase; MTHFR

Naghibalhossaini, F.; Mokarram, P.; Khalili, I. Easy detection of 5,10-methylenetetrahydrofolate reductase 1298A/C genotype by mutagenically separated PCR assay (2008), Clin. Chem. Lab. Med., 46, 987-989.
Organisms: Homo sapiens
Substrates and products: 5,10-methylenetetrahydrofolate + reduced acceptor -> 5-methyltetrahydrofolate + oxidized acceptor
Source tissue: colonic mucosa
Variants: gene polymorphism A1298T is associated with several diseases, such as cardiovascular and psychiatric diseases, neural tube defects, diabetes, and cancer
Names used: 5,10-methylenetetrahydrofolate reductase; MTHFR

Angius, A.; Simpore, J.; Persico, I.; Sassu, A.; Prodi, D.A.; Musumeci, S. Methylenetetrahydrofolate reductase gene polymorphisms in Burkina Faso: impact on plasma fasting homocysteine and after methionine loading test (2007), Clin. Lab., 53, 29-33.
Organisms: Homo sapiens
Substrates and products: 5,10-methylenetetrahydrofolate + reduced acceptor -> 5-methyltetrahydrofolate + oxidized acceptor
Source tissue: blood
Variants: MTHFR gene polymorphisms A1298C and C677T lead to increased homocysteine plasma levels
Names used: methylenetetrahydrofolate reductase; MTHFR

Spiroski, I.; Kedev, S.; Antov, S.; Arsov, T.; Krstevska, M.; Dzhekova-Stojkova, S.; Kostovska, S.; Trajkov, D.; Petlichkovski, A.; Strezova, A.; Efinska-Mladenovska, O.; Spiroski, M. Association of methylenetetrahydrofolate reductase (MTHFR-677 and MTHFR-1298) genetic polymorphisms with occlusive artery disease and deep venous thrombosis in Macedonians (2008), Croat. Med. J., 49, 39-49.
Organisms: Homo sapiens
Substrates and products: 5,10-methylenetetrahydrofolate + reduced acceptor -> 5-methyltetrahydrofolate + oxidized acceptor
Source tissue: leukocyte
Variants: A222V (the mutation is not associated with occlusive artery disease and deep venous thrombosis in Macedonians); E429A (the mutation is not associated with occlusive artery disease and deep venous thrombosis in Macedonians)
Names used: methylenetetrahydrofolate reductase; MTHFR

Eroglu, Z.; Erdogan, M.; Tetik, A.; Karadeniz, M.; Cetinalp, S.; Kosova, B.; Gunduz, C.; Ozgen, A.G.; Yilmaz, C. The relationship of the methylenetetrahydrofolate reductase C677T gene polymorphism in Turkish type 2 diabetic patients with and without nephropathy (2007), Diabetes Metab. Res. Rev., 23, 621-624.
Organisms: Homo sapiens
Substrates and products: 5,10-methylenetetrahydrofolate + reduced acceptor -> 5-methyltetrahydrofolate + oxidized acceptor
Source tissue: leukocyte
Variants: the MTHFR gene polymorphism C677T is not associated with the development of diabetic nephropathy in Turkish type 2 diabetic patients
Names used: methylenetetrahydrofolate reductase; MTHFR

Serin, E.; Gueclue, M.; Atac, F.B.; Verdi, H.; Kayaselcuk, F.; Ozer, B.; Bilezikci, B.; Yilmaz, U. Methylenetetrahydrofolate reductase C677T mutation and nonalcoholic fatty liver disease (2007), Digest. Dis. Sci., 52, 1183-1186.
Organisms: Homo sapiens
Substrates and products: 5,10-methylenetetrahydrofolate + reduced acceptor -> 5-methyltetrahydrofolate + oxidized acceptor
Source tissue: leukocyte
Variants: the MTHFR gene polymorphism C677T is no risk factor for the progression of fatty liver disease to nonalcoholic steatohepatitis
Names used: methylenetetrahydrofolate reductase; MTHFR

Srivastava, A.; Pandey, S.N.; Pandey, P.; Choudhuri, G.; Mittal, B. No association of methylenetetrahydrofolate reductase (MTHFR) C677T polymorphism in susceptibility to gallbladder cancer (2008), DNA Cell Biol., 27, 127-132.
Organisms: Homo sapiens
Protein: MTHFR (P42898)
Substrates and products: 5,10-methylenetetrahydrofolate + reduced acceptor -> 5-methyltetrahydrofolate + oxidized acceptor
Source tissue: blood
Variants: the genetic risk for gall bladder cancer is not modulated by MTHFR C677T gene polymorphism
Names used: methylenetetrahydrofolate reductase; MTHFR

Heur, M.; Kosmorsky, G.S.; Peachey, N.S.; Bala, E. Branch retinal artery occlusion associated with compound heterozygous genotype for methylenetetrahydrofolate reductase (2007), Doc. Ophthalmol., 114, 163-168.
Organisms: Homo sapiens
Variants: the C677T/A1298C compound heterozygous MTHFR genotype is associated with branch retinal artery occlusion
Names used: methylenetetrahydrofolate reductase; MTHFR

Sun, L.; Sun, Y.H.; Wang, B.; Cao, H.Y.; Yu, C. Methylenetetrahydrofolate reductase polymorphisms and susceptibility to gastric cancer in Chinese populations: a meta-analysis (2008), Eur. J. Cancer Prev., 17, 446-452.
Organisms: Homo sapiens
Substrates and products: 5,10-methylenetetrahydrofolate + reduced acceptor -> 5-methyltetrahydrofolate + oxidized acceptor
Source tissue: blood
Variants: the C677T gene polymorphism is associated with increased risk of gastric cancer susceptibility in Chinese populations, there is no association between gastric cancer risk and A1298C polymorphism
Names used: methylenetetrahydrofolate reductase; MTHFR

Lewis, S.J.; Lawlor, D.A.; Nordestgaard, B.G.; Tybjaerg-Hansen, A.; Ebrahim, S.; Zacho, J.; Ness, A.; Leary, S.; Smith, G.D. The methylenetetrahydrofolate reductase C677T genotype and the risk of obesity in three large population-based cohorts (2008), Eur. J. Endocrinol., 159, 35-40.
Organisms: Homo sapiens
Substrates and products: 5,10-methylenetetrahydrofolate + reduced acceptor -> 5-methyltetrahydrofolate + oxidized acceptor
Variants: the C677T gene polymorphism is not associated with obesity
Names used: methylenetetrahydrofolate reductase; MTHFR

Qian, X.; Lu, Z.; Tan, M.; Liu, H.; Lu, D. A meta-analysis of association between C677T polymorphism in the methylenetetrahydrofolate reductase gene and hypertension (2007), Eur. J. Hum. Genet., 15, 1239-1245.
Organisms: Homo sapiens
Substrates and products: 5,10-methylenetetrahydrofolate + reduced acceptor -> 5-methyltetrahydrofolate + oxidized acceptor
Variants: the C677T gene polymorphism is associated with hypertension in Caucasian and Asian populations
Names used: methylenetetrahydrofolate reductase; MTHFR

Summers, C.M.; Hammons, A.L.; Mitchell, L.E.; Woodside, J.V.; Yarnell, J.W.; Young, I.S.; Evans, A.; Whitehead, A.S. Influence of the cystathionine beta-synthase 844ins68 and methylenetetrahydrofolate reductase 677C>T polymorphisms on folate and homocysteine concentrations (2008), Eur. J. Hum. Genet., 16, 1010-1013.
Organisms: Homo sapiens
Substrates and products: 5,10-methylenetetrahydrofolate + reduced acceptor -> 5-methyltetrahydrofolate + oxidized acceptor
Variants: the C677T gene polymorphism is associated with increased homocysteine and decreased folate concentrations
Application: medicine (MTHFR mutant C677T homozygotes who are also carriers of cystathione beta-synthase 844ins68 polymorphism have homocysteine and folate concentrations similar to those of individuals with the MTHFR heterozygous C677C/C677T and wild-type genotypes. Homocysteine levels in MTHFR double mutant subjects carrying the cystathione beta-synthase 844ins68 allele are 24.1% lower than in non-carriers, and serum folate levels are 27.7% higher. These suggests that the cystathione beta-synthase 844ins68 allele normalizes homocysteine and folate levels in MTHFR C677T/C677T individuals)
Names used: 5,10-methylenetetrahydrofolate reductase; MTHFR

Stonek, F.; Hafner, E.; Metzenbauer, M.; Stuempflen, I.; Philipp, K. Carriage of the methylenetetrahydrofolate reductase (MTHFR) C677T polymorphism does not influence the first and second trimester uterine artery Doppler flow (2008), Eur. J. Obstet. Gynecol. Reprod. Biol., 140, 178-182.
Organisms: Homo sapiens
Substrates and products: 5,10-methylenetetrahydrofolate + reduced acceptor -> 5-methyltetrahydrofolate + oxidized acceptor
Source tissue: blood
Variants: the C677T gene polymorphism does not influence the first and second trimester uterine artery Doppler flow
Names used: methylenetetrahydrofolate reductase; MTHFR

Muntjewerff, J.W.; Gellekink, H.; den Heijer, M.; Hoogendoorn, M.L.; Kahn, R.S.; Sinke, R.J.; Blom, H.J. Polymorphisms in catechol-O-methyltransferase and methylenetetrahydrofolate reductase in relation to the risk of schizophrenia (2008), Eur. Neuropsychopharmacol., 18, 99-106.
Organisms: Homo sapiens
Substrates and products: 5,10-methylenetetrahydrofolate + reduced acceptor -> 5-methyltetrahydrofolate + oxidized acceptor
Source tissue: lymphocyte
Variants: the C677T gene polymorphism in combination with catechol-O-methyltransferase G324A (Val108/158Met) polymorphism might increase schizophrenia susceptibility
Names used: methylenetetrahydrofolate reductase; MTHFR